Pathway figure: Notch signaling in CAFs
Paper: Notch signaling in the tumor microenvironment: recent advances and targeted therapeutics. Di Chen, et al. Mol Cancer. 2026;25(NA). PMC12952144, F4
Automatic matches of the figure's words to Homo sapiens gene names (unchecked): NOTCH1, JAG1, NOTCH3, NOTCH2, RBPJ, ATF3, JAG2, TF, ULK3

Caption: Notch signaling in CAFs. A complex bidirectional regulatory interplay exists between CAFs and the Notch signaling pathway, which jointly modulates tumor progression. This interaction exerts significant influence on the initiation and development of various cancers, including lung and breast cancer. During the early stages of tumorigenesis, the transcription factor CSL—serving as a core repressor of Notch signaling—can suppress fibroblast activation. Loss or downregulation of CSL leads to fibroblast activation and promotes tumor initiation, with concomitant p53 deficiency further amplifying this oncogenic process. Additionally, CSL attenuates autophagy by downregulating the ULK3 enzyme, thereby inhibiting the tumor-promoting properties of CAFs
